OptFlux repository model iIN800: Nitrogen metabolism
Organism: Saccharomyces cerevisiae S288C
3 reactions and 2 genes.

reaction | equation | compartment | EC | gene rule | PMID
NIT2_1: Probable hydrolase NIT2 | indole-3-acetonitrile_C10H8N2 → NH3_H3N + indoleacetate_C10H9NO2 | cytosol | 3.5.-.- | NIT2 | -
DUR1_1: Urea carboxylase | urea_CH4N2O + ATP_C10H16N5O13P3 + CO2_CO2 ⇌ urea-1-carboxylate_C2H4N2O3 + ADP_C10H15N5O10P2 + phosphate_H3O4P | cytosol | 6.3.4.6 | DUR12 | -
DUR1_2: Allophanate hydrolase | urea-1-carboxylate_C2H4N2O3 → 2 NH3_H3N + 2 CO2_CO2 | cytosol | 3.5.1.54 | DUR12 | -

Genes: DUR12, NIT2